Organism: Homo sapiens
Source: DisGeNet, disease

Members (2):
1. PLAT, PLAU

Category: Cerebral Embolism and Thrombosis